carotenoid cleavage

Source: MetaCyc pathway diagram

Identifier: PWY-6806

Processes:
1. O2 + β-carotene => all-trans-10'-apo-β-carotenal + β-ionone
   catalysed by: carotenoid-9',10'-cleaving dioxygenase
2. all-trans-10'-apo-β-carotenal + O2 => (2E,4E,6E)-4-methylocta-2,4,6-trienedial + 13-apo-β-carotenone
   catalysed by: 10'-apo-β-carotenal 13,14-cleaving dioxygenase
3. 2 O2 + all-trans-lycopene => geranial + pseudoionone + 8',10-diapocarotene-8',10-dial
   catalysed by: zeaxanthin dioxygenase / lycopene dioxygenase
4. 2 O2 + all-trans-lycopene => pseudoionone + sulcatone + 10',6-diapocarotene-10',6-dial
   catalysed by: zeaxanthin dioxygenase / lycopene dioxygenase
5. 2 O2 + zeaxanthin => 4,9-dimethyldodeca-2,4,6,8,10-pentaene-1,12-dial + 2 3-hydroxy-β-ionone
   catalysed by: carotenoid cleavage dioxygenase; zeaxanthin dioxygenase / lycopene dioxygenase
6. violaxanthin + 2 O2 => 2 5,6-epoxy-3-hydroxy-9-apo-β-caroten-9-one + 4,9-dimethyldodeca-2,4,6,8,10-pentaene-1,12-dial
   catalysed by: carotenoid cleavage dioxygenase
7. 2 O2 + zeaxanthin => 8',8-diapocarotene-8',8-dial + 2 3β-hydroxy-β-cyclocitral
8. lutein + 2 O2 => 3-hydroxy-9-apo-δ-caroten-9-one + 4,9-dimethyldodeca-2,4,6,8,10-pentaene-1,12-dial + 3-hydroxy-β-ionone
   catalysed by: carotenoid cleavage dioxygenase
9. 2 O2 + β-carotene => 2 β-ionone + 4,9-dimethyldodeca-2,4,6,8,10-pentaene-1,12-dial
   catalysed by: carotenoid cleavage dioxygenase
10. 2 O2 + all-trans-lycopene => 2 pseudoionone + 4,9-dimethyldodeca-2,4,6,8,10-pentaene-1,12-dial
   catalysed by: zeaxanthin dioxygenase / lycopene dioxygenase
11. all-trans-lycopene + 2 O2 => 2 sulcatone + bixin aldehyde
   catalysed by: lycopene cleavage oxygenase
